Organism: Homo sapiens
Cofactors: Magnesium
EC: 2.7.4.6
Copies in the complex: 6

Function:
Major role in the synthesis of nucleoside triphosphates other than ATP. Possesses nucleoside-diphosphate kinase, serine/threonine-specific protein kinase, geranyl and farnesyl pyrophosphate kinase, histidine protein kinase and 3'-5' exonuclease activities. Involved in cell proliferation, differentiation and development, signal transduction, G protein-coupled receptor endocytosis, and gene expression. Required for neural development including neural patterning and cell fate determination.

Reactions catalysed:
Adefovir Monophosphate + Adenosine triphosphate => Adefovir Diphosphate  + Adenosine diphosphate
Gemcitabine diphosphate + Adenosine triphosphate => Gemcitabine triphosphate + Adenosine diphosphate
Tenofovir Monophosphate + Adenosine triphosphate => Tenofovir Diphosphate + Adenosine diphosphate
Adefovir Monophosphate => Adefovir Diphosphate 
Lamivudine-diphosphate + Adenosine triphosphate => Lamivudine-triphosphate + Adenosine diphosphate
Zidovudine diphosphate + Adenosine triphosphate => Zidovudine 5'-Triphosphate + Adenosine diphosphate

Enzyme or complex: Nucleoside diphosphate kinase A (NME1, UniProt P15531)